Organism: Homo sapiens

Receptors in cell-cell communication lists:
1. CACNA1B (Voltage-dependent N-type calcium channel subunit alpha-1B): listed by NicheNet v2
2. CACNA1D (Voltage-dependent L-type calcium channel subunit alpha-1D): listed by NicheNet v2

Ligand: STX1A
Protein name: Syntaxin-1A